Organism: Homo sapiens
Type: enzyme
EC: 7.1.1.9
Location: Mitochondrion inner membrane; Multi-pass membrane protein
General function: Involved in cytochrome-c oxidase activity
Specific function: Subunits I, II and III form the functional core of the enzyme complex
Domains: COX3 (PF00510)

Associated metabolites
Cholic acid (PMID 10592235)

Gene Ontology
Component: membrane; cell part
Function: heme-copper terminal oxidase activity; catalytic activity; cytochrome-c oxidase activity; oxidoreductase activity
Process: generation of precursor metabolites and energy; electron transport chain; respiratory electron transport chain; metabolic process; cellular metabolic process; mitochondrial electron transport, cytochrome c to oxygen

References
PMID 7219534, PMID 1757091, PMID 9461455, PMID 16776823, PMID 8240356, PMID 7496173, PMID 8630495

Protein: Cytochrome c oxidase subunit 3 (gene MT-CO3, UniProt P00414, HMDBP07034); also called Cytochrome c oxidase polypeptide III